SynGO synapse annotation of Ctnna2
GO-CAM causal activity model. Organism: Mus musculus.
Rationale: The paper examines the localization of alphaN-Catenin and Beta-Catenin using pre-embedding immunogold labeling for electron micropscopy. Catenins are cytoplasmatic proteins that bind the Cadherin family of transmembrane proteins. Figure 3: localization in the adult cerebellar nucleus. 3B, 3C: Immunogold staining for alphaN-catenin, showing clusters of alphaN-catenin localized at the synaptic junctions nearby both the pre- the postsynaptic plasma membranes. The clusters appear to be located at the rim of transmitter release zones and are associated with synaptic vesicle clusters (Fig. 3, B and D). Figure 4: analysis at the cerebral cortex: in axo-spinous synapses (Fig. 4 A, C, D), the immunolabeling was bordering the release sites. In axo-dendritic and axo-somatic synapses (4E,F), aN-catenin signals tended to overlap synaptic vesicle clusters. Figure 6 shows immunolabelling for alphaN-catenin in developing brains (P10). The labelling is at both sides of the synapse, associated with contact sites, but more diffused, i.e. not segregates to the borders of the release site. The above findings suggest both a pre- and postsynaptic localization for alphaN-Catenin, with a portion of the signal localized at the presynaptic vesicle clusters. *Antibody: NCAT5: 'reacted specifically with aN-catenin but not with alphaE-catenin,'. Experimental description: 'Animals: ICR mice and newly hatched chickens were used'

Annotated activities:
1. activity of Ctnna2 [electron microscopy, immunodetection assay: PMID 8909549]
   occurs in: presynaptic active zone cytoplasmic component (part of cerebral cortex) [PMID 8909549]

2. activity of Ctnna2 [electron microscopy, immunodetection assay: PMID 8909549]
   occurs in: presynaptic active zone cytoplasmic component (part of cerebellum) [PMID 8909549]

Gene products: Ctnna2